Reaction catalysed:
- D-arabinose = D-ribulose
Rhea reactions: D-arabinose = D-ribulose (RHEA:13849)
Cofactors recorded on its proteins: Mn(2+) (1)
Pathways recorded on its proteins:
- Carbohydrate degradation; L-fucose degradation; L-lactaldehyde and glycerone phosphate from L-fucose (1)

Swiss-Prot proteins (1 in 1 organisms):
- Escherichia coli (strain K12): fucI (P69922)

This is EC 5.3.1.3, D-arabinose isomerase.
Other names: arabinose isomerase; L-fucose isomerase
Class: Isomerases (EC 5.-.-.-) > Intramolecular oxidoreductases (EC 5.3.-.-) > Interconverting aldoses and ketoses (EC 5.3.1.-)
Comments:
- The enzyme binds the closed form of the sugar and catalyzes ring opening to generate a form of open-chain conformation that facilitates the isomerization reaction, which proceeds via an ene-diol mechanism.
- The enzyme catalyzes the aldose-ketose isomerization of several sugars.
- Most enzymes also catalyze the reaction of EC 5.3.1.25.
- The enzyme from the bacterium Falsibacillus pallidus also converts D-altrose to D-psicose. cf. EC 5.3.1.4.
